Possible Homo sapiens genes, matched automatically to the figure's text: CCR1

Caption: Simplified model of OsMLO mediating stress-response pathways. Model includes 7 OsMLO genes that respond to different experimental conditions, plus OsCML genes in downstream signaling pathway of OsMLO family genes and potential responsive genes in signaling pathways. OsHsfA4d/Spl7 and OscFBP1/MOC2 were presented as downstream factors of OsMLO3 and OsMLO8, respectively. Solid arrows show relationships analyzed in this study; dashed arrows indicate unclear relationships. Individual MLO pathway was indicated by different color.
Paper: A Systematic View of the MLO Family in Rice Suggests Their Novel Roles in Morphological Development, Diurnal Responses, the Light-Signaling Pathway, and Various Stress Responses. Van N. T. Nguyen, et al. Front Plant Sci. 2016;7:1413. PMC5037229, F10
Pathway figure: Simplified model of OsMLO mediating stress-response pathways
